MNXR99372: Beta oxidation of long chain fatty acid (odd chain)

Reaction: NADH (MNXM10) + acetyl-CoA (MNXM1104266) + FADH2 (MNXM1105762) + C5:0 fatty acyl-coa (MNXM164650) = FAD (MNXM1364149) + C7:0 fatty acyl-coa (MNXM164653) + CoA (MNXM727276) + NAD(+) (MNXM8) + H2O (WATER)
Not balanced or not checked.
Compounds:
- NADH (MNXM10; chebi:57945), C21H27N7O14P2, charge -2, SMILES NC(=O)C1=CN([C@@H]2O[C@H](COP(=O)([O-])OP(=O)([O-])OC[C@H]3O[C@@H](N4C=NC5=C4N=CN=C5N)[C@H](O)[C@@H]3O)[C@@H](O)[C@H]2O)C=CC1
- acetyl-CoA (MNXM1104266; chebi:57288), C23H34N7O17P3S, charge -4, SMILES CC(=O)SCCNC(=O)CCNC(=O)[C@H](O)C(C)(C)COP(=O)([O-])OP(=O)([O-])OC[C@H]1O[C@@H](N2C=NC3=C2N=CN=C3N)[C@H](O)[C@@H]1OP(=O)([O-])[O-]
- FADH2 (MNXM1105762; chebi:58307), C27H33N9O15P2, charge -2, SMILES CC1=CC2=C(C=C1C)N(C[C@H](O)[C@H](O)[C@H](O)COP(=O)([O-])OP(=O)([O-])OC[C@H]1O[C@@H](N3C=NC4=C3N=CN=C4N)[C@H](O)[C@@H]1O)C1=C(N2)C(=O)NC(=O)N1
- C5:0 fatty acyl-coa (MNXM164650; biggM:c50coa)
- FAD (MNXM1364149; chebi:57692), C27H33N9O15P2, charge 0, SMILES CC1=CC2=C(C=C1C)N(C[C@H](O)[C@H](O)[C@H](O)COP(=O)(O)OP(=O)(O)OC[C@H]1O[C@@H](N3C=NC4=C3N=CN=C4N)[C@H](O)[C@@H]1O)C1=NC(=O)NC(=O)C1=N2
- C7:0 fatty acyl-coa (MNXM164653; biggM:c70coa)
- CoA (MNXM727276; chebi:57287), C21H32N7O16P3S, charge -4, SMILES CC(C)(COP(=O)([O-])OP(=O)([O-])OC[C@H]1O[C@@H](N2C=NC3=C2N=CN=C3N)[C@H](O)[C@@H]1OP(=O)([O-])[O-])[C@@H](O)C(=O)NCCC(=O)NCCS
- NAD(+) (MNXM8; chebi:57540), C21H26N7O14P2, charge -1, SMILES NC(=O)C1=CC=C[N+]([C@@H]2O[C@H](COP(=O)([O-])OP(=O)([O-])OC[C@H]3O[C@@H](N4C=NC5=C4N=CN=C5N)[C@H](O)[C@@H]3O)[C@@H](O)[C@H]2O)=C1
- H2O (WATER; mnx:WATER), H2O, charge 0, SMILES [H]O[H]

The same reaction in each source database:
- BiGG FAOXC7050m (Beta oxidation of long chain fatty acid (odd chain)): Acetyl-CoA + Flavin adenine dinucleotide reduced + H+ + Nicotinamide adenine dinucleotide - reduced + C5:0 fatty acyl-coa = Coenzyme A + Flavin adenine dinucleotide oxidized + H2O H2O + Nicotinamide adenine dinucleotide + C7:0 fatty acyl-coa
